methylphosphonate,2-oxoglutarate:oxygen oxidoreductase (1-hydroxylating)
KEGG reaction R12452

Equation:
Methylphosphonate + 2-Oxoglutarate + Oxygen <=> Hydroxymethylphosphonate + Succinate + CO2

Compounds:
- Oxygen (C00007, O2)
- CO2 (C00011, CO2)
- 2-Oxoglutarate (C00026, C5H6O5)
- Succinate (C00042, C4H6O4)
- Hydroxymethylphosphonate (C06455, CH5O4P)
- Methylphosphonate (C20396, CH5O3P)

Substrate-product pairs:
- Hydroxymethylphosphonate / Methylphosphonate (RC03551)

Pathways:
- Phosphonate and phosphinate metabolism (map00440)

Enzymes:
- methylphosphonate hydroxylase (EC 1.14.11.71)

Orthologs:
- methylphosphonate hydroxylase (phnY, K23996)

Cross-references:
- RHEA: 60119
